A mathematical model

Compartments: Nucleus; ER; Cytoplasm; Extracellular; Plasmalemma; Nuclear membrane; ER_Membrane

Species
- Ca_buffer_Nucleus [Nucleus]: initial 91.0192
- Ca_Nucleus [Nucleus]: initial 0.129
- Dye_Cytoplasm [Cytoplasm]: initial 37.46
- Buffer_Cytoplasm [Cytoplasm]: initial 111.481
- Buffer_Nucleus [Nucleus]: initial 111.481
- Ca_dye_Cytoplasm [Cytoplasm]: initial 3.08
- ATP_Cytoplasm [Cytoplasm]: initial 364
- Mg_Cytoplasm [Cytoplasm]: initial 1000
- Ca_ATP_Cytoplasm [Cytoplasm]: initial 0.235
- Mg_ATP_Cytoplasm [Cytoplasm]: initial 3636
- ATP_Nucleus [Nucleus]: initial 364
- Mg_ATP_Nucleus [Nucleus]: initial 3636
- Mg_Nucleus [Nucleus]: initial 1000
- Ca_Extracellular [Extracellular]: initial 1000
- Ca_dye_Nucleus [Nucleus]: initial 3.08
- Dye_Nucleus [Nucleus]: initial 37.46
- Ca_buffer_Cytoplasm [Cytoplasm]: initial 91.0192
- Ca_Cytoplasm [Cytoplasm]: initial 0.129
- Ca_ATP_Nucleus [Nucleus]: initial 0.235

Reactions
1. Ca:ATP: Ca_Cytoplasm [Cytoplasm] + ATP_Cytoplasm [Cytoplasm] <=> Ca_ATP_Cytoplasm [Cytoplasm]
   rate = (((Kf * Ca_Cytoplasm) * ATP_Cytoplasm) - (Kr * Ca_ATP_Cytoplasm))
   with Kf = 150 s-1.uM-1, Kr = 30000 s-1
   in Cytoplasm
2. Ca:buffer: Ca_Cytoplasm [Cytoplasm] + Buffer_Cytoplasm [Cytoplasm] <=> Ca_buffer_Cytoplasm [Cytoplasm]
   rate = (((Kf_Ca_buffer * Ca_Cytoplasm) * Buffer_Cytoplasm) - (Kr_Ca_buffer * Ca_buffer_Cytoplasm))
   with Kf_Ca_buffer = 23.7 s-1.uM-1, Kr_Ca_buffer = 3.7446 s-1
   in Cytoplasm
3. Ca:buffer (N): Ca_Nucleus [Nucleus] + Buffer_Nucleus [Nucleus] <=> Ca_buffer_Nucleus [Nucleus]
   rate = (((Kf_Ca_buffer_N * Ca_Nucleus) * Buffer_Nucleus) - (Kr_Ca_buffer_N * Ca_buffer_Nucleus))
   with Kf_Ca_buffer_N = 23.7 s-1.uM-1, Kr_Ca_buffer_N = 3.7446 s-1
   in Nucleus
4. Ca:dye (N): Ca_Nucleus [Nucleus] + Dye_Nucleus [Nucleus] <=> Ca_dye_Nucleus [Nucleus]
   rate = (((Kf_Ca_dye_N * Ca_Nucleus) * Dye_Nucleus) - (Kr_Ca_dye_N * Ca_dye_Nucleus))
   with Kf_Ca_dye_N = 600 s-1.uM-1, Kr_Ca_dye_N = 940.2 s-1
   in Nucleus
5. Ca:ATP1: Ca_Nucleus [Nucleus] + ATP_Nucleus [Nucleus] <=> Ca_ATP_Nucleus [Nucleus]
   rate = (((Kf * Ca_Nucleus) * ATP_Nucleus) - (Kr * Ca_ATP_Nucleus))
   with Kf = 150 s-1.uM-1, Kr = 30000 s-1
   in Nucleus
6. Ca:dye: Dye_Cytoplasm [Cytoplasm] + Ca_Cytoplasm [Cytoplasm] <=> Ca_dye_Cytoplasm [Cytoplasm]
   rate = (((Kf_Ca_dye * Dye_Cytoplasm) * Ca_Cytoplasm) - (Kr_Ca_dye * Ca_dye_Cytoplasm))
   with Kf_Ca_dye = 600 s-1.uM-1, Kr_Ca_dye = 940.2 s-1
   in Cytoplasm
7. Mg:ATP: Mg_Cytoplasm [Cytoplasm] + ATP_Cytoplasm [Cytoplasm] <=> Mg_ATP_Cytoplasm [Cytoplasm]
   rate = (((Kf * Mg_Cytoplasm) * ATP_Cytoplasm) - (Kr * Mg_ATP_Cytoplasm))
   with Kf = 1.5 s-1.uM-1, Kr = 150 s-1
   in Cytoplasm
8. Mg:ATP1: Mg_Nucleus [Nucleus] + ATP_Nucleus [Nucleus] <=> Mg_ATP_Nucleus [Nucleus]
   rate = (((Kf * Mg_Nucleus) * ATP_Nucleus) - (Kr * Mg_ATP_Nucleus))
   with Kf = 1.5 s-1.uM-1, Kr = 150 s-1
   in Nucleus
9. Ca_pump: Ca_Extracellular [Extracellular] <=> Ca_Cytoplasm [Cytoplasm]
   rate = (Vmax * (Ca_Cytoplasm ^ n) / ((Ca_Cytoplasm ^ n) + (K ^ n)))
   with Vmax = -191, K = 0.06, n = 2.7
   in Plasmalemma
10. Ca:Dye flux: Ca_dye_Cytoplasm [Cytoplasm] <=> Ca_dye_Nucleus [Nucleus]
   rate = (Pcadye * (Ca_dye_Cytoplasm - Ca_dye_Nucleus))
   with Pcadye = 28.8 um.s-1
   in Nuclear membrane
11. Buffer_flux: Buffer_Cytoplasm [Cytoplasm] <=> Buffer_Nucleus [Nucleus]
   rate = (Pbuffer * (Buffer_Cytoplasm - Buffer_Nucleus))
   with Pbuffer = 80 um.s-1
   in Nuclear membrane
12. Ca:buffer flux: Ca_buffer_Cytoplasm [Cytoplasm] <=> Ca_buffer_Nucleus [Nucleus]
   rate = (Pcabuffer * (Ca_buffer_Cytoplasm - Ca_buffer_Nucleus))
   with Pcabuffer = 80 um.s-1
   in Nuclear membrane
13. Ca_flux: Ca_Cytoplasm [Cytoplasm] <=> Ca_Nucleus [Nucleus]
   rate = (Pcalcium * (Ca_Cytoplasm - Ca_Nucleus))
   with Pcalcium = 186.4 um.s-1
   in Nuclear membrane
14. Dye_flux: Dye_Cytoplasm [Cytoplasm] <=> Dye_Nucleus [Nucleus]
   rate = (Pdye * (Dye_Cytoplasm - Dye_Nucleus))
   with Pdye = 28.8 um.s-1
   in Nuclear membrane
15. Ca_channel: Ca_Extracellular [Extracellular] <=> Ca_Cytoplasm [Cytoplasm]
   rate = ((I / (carrierValence * _F_)) * unitFactor)
   with carrierValence = 2 1, unitFactor = (1.0E9 / 1.0) uM.um3.C.s-1.pA-1.mol-1, k_off_tail = 570 s-1, A = 0.3 pA.um-2, offset = 0.251 pA.um-2, A_tail = 1.02 pA.um-2, T_off = 50 s-1, offset_tail = 0 pA.um-2, T_on = 1200 s-1
   in Plasmalemma
16. Ca:ATP flux: Ca_ATP_Cytoplasm [Cytoplasm] <=> Ca_ATP_Nucleus [Nucleus]
   rate = (PCa_ATP * (Ca_ATP_Cytoplasm - Ca_ATP_Nucleus))
   with PCa_ATP = 112 um.s-1
   in Nuclear membrane
17. ATP flux: ATP_Cytoplasm [Cytoplasm] <=> ATP_Nucleus [Nucleus]
   rate = (PATP * (ATP_Cytoplasm - ATP_Nucleus))
   with PATP = 112 um.s-1
   in Nuclear membrane
18. Mg:ATP flux: Mg_ATP_Cytoplasm [Cytoplasm] <=> Mg_ATP_Nucleus [Nucleus]
   rate = (PMg_ATP * (Mg_ATP_Cytoplasm - Mg_ATP_Nucleus))
   with PMg_ATP = 112 um.s-1
   in Nuclear membrane
19. Leak current: Ca_Extracellular [Extracellular] <=> Ca_Cytoplasm [Cytoplasm]
   rate = (Vmax * (Ca_rest ^ n) / ((Ca_rest ^ n) + (K ^ n)))
   with Ca_rest = 0.128828 1, Vmax = 191 uM.um.s-1, K = 0.06 1, n = 2.7 1
   in Plasmalemma

This is 140105_SCAB100B (Virtual Cell model, repository virtualcell/vcdb).



Cell 140105 C4 T1, cell 4 of paper. Calbindin buffer with Diffusion constant = 100 and 1.2% of nuclear envelope available for diffusion. Typically model from 0.5 to 1.5 seconds, timestep 0.00025 sec, keeping every second point.